Organism: Homo sapiens
Category: Metabolic

Compounds and other labels in the diagram:
Amino acids; Protein

Pathway: siG12D LODER Drug Metabolism (SMP0130155)